Equation: N-acetyl-D-glucosamine + ATP = N-acetyl-alpha-D-glucosamine 1-phosphate + ADP + H(+)
Left side:
- N-acetyl-D-glucosamine: CHEBI:506227; formula C8H15NO6, charge 0; SMILES CC(=O)N[C@H]1C(O)O[C@H](CO)[C@@H](O)[C@@H]1O
- ATP [ATP(4−)]: CHEBI:30616; formula C10H12N5O13P3, charge -4; SMILES Nc1ncnc2c1ncn2[C@@H]1O[C@H](COP(=O)([O-])OP(=O)([O-])OP(=O)([O-])[O-])[C@@H](O)[C@H]1O
Right side:
- N-acetyl-alpha-D-glucosamine 1-phosphate [N-acetyl-α-D-glucosamine 1-phosphate(2−)]: CHEBI:57776; formula C8H14NO9P, charge -2; SMILES CC(=O)N[C@H]1[C@@H](OP(=O)([O-])[O-])O[C@H](CO)[C@@H](O)[C@@H]1O
- ADP [ADP(3−)]: CHEBI:456216; formula C10H12N5O10P2, charge -3; SMILES Nc1ncnc2c1ncn2[C@@H]1O[C@H](COP(=O)([O-])OP(=O)([O-])[O-])[C@@H](O)[C@H]1O
- H(+) [hydron]: CHEBI:15378; formula H, charge 1; SMILES [H+]
Reaction SMILES (left to right): CC(=O)N[C@H]1C(O)O[C@H](CO)[C@@H](O)[C@@H]1O.NC1=NC=NC2=C1N=CN2[C@@H]1O[C@H](COP(=O)([O-])OP(=O)([O-])OP(=O)([O-])[O-])[C@@H](O)[C@H]1O>>CC(=O)N[C@H]1[C@@H](OP(=O)([O-])[O-])O[C@H](CO)[C@@H](O)[C@@H]1O.NC1=NC=NC2=C1N=CN2[C@@H]1O[C@H](COP(=O)([O-])OP(=O)([O-])[O-])[C@@H](O)[C@H]1O.[H+]
Status: approved, chemically balanced.
Specific form of: N-acetyl-D-hexosamine + ATP = N-acetyl-alpha-D-hexosamine 1-phosphate + ADP + H(+) (RHEA:25428)

Enzymes curated in Swiss-Prot (4 proteins, 4 organisms):
- Pseudomonas putida (strain ATCC 47054 / DSM 6125 / CFBP 8728 / NCIMB 11950 / KT2440): amgK (Q88QT3; experimental; PMID:23831760)
- Caulobacter vibrioides (strain ATCC 19089 / CIP 103742 / CB 15) (Caulobacter crescentus): amgK (Q9A2M2; by similarity)
- Neisseria meningitidis serogroup B (strain ATCC BAA-335 / MC58): amgK (Q9K188; by similarity)
- Pseudomonas aeruginosa (strain ATCC 15692 / DSM 22644 / CIP 104116 / JCM 14847 / LMG 12228 / 1C / PRS 101 / PAO1): amgK (Q9I5U1; by similarity)

Literature: PMID:23831760

Enzyme classification: EC 2.7.1.162, N-acetylhexosamine 1-kinase
Cross-references: MetaCyc RXN-18662; KEGG R08968
Rhea entry RHEA:53724.
